ibrahim1 (SBML model, repository ICB-DCM/solverstudy)

Organism: Homo sapiens

Compartments: Cytoplasm (size 1) GO:0005737

Species
- APC: initial 9e-08; GO:0005680; UniProt Q8NHZ8 CDC26; UniProt Q9BS18 ANAPC13; UniProt Q9NYG5 ANAPC11; UniProt Q9UM13 ANAPC10; UniProt Q9UJX2 CDC23; UniProt Q9UJX3 ANAPC7; UniProt Q13042 CDC16
- APC:Cdc20: symbol APC_Cdc20; initial 0; UniProt Q12834 CDC20; UniProt Q8NHZ8 CDC26; UniProt Q9BS18 ANAPC13; UniProt Q9NYG5 ANAPC11; UniProt Q9UM13 ANAPC10; UniProt Q9UJX2 CDC23; UniProt Q9UJX3 ANAPC7; UniProt Q13042 CDC16
- Bub3:BubR1: symbol Bub3_BubR1; initial 1.27e-07; UniProt Q60566; UniProt O43684 BUB3
- Bub3:BubR1:Cdc20: symbol Bub3_BubR1_Cdc20; initial 0; UniProt Q12834 CDC20; UniProt Q60566; UniProt O43684 BUB3
- Cdc20: initial 2.2e-07; UniProt Q12834 CDC20
- Cdc20:C-Mad2: symbol Cdc20_CMad2; initial 0; UniProt Q13257 MAD2L1; UniProt Q12834 CDC20
- MCC: initial 0; UniProt Q12834 CDC20; UniProt Q13257 MAD2L1; UniProt Q60566; UniProt O43684 BUB3; GO:0033597
- MCC:APC: symbol MCC_APC; initial 0; UniProt Q12834 CDC20; UniProt Q13257 MAD2L1; UniProt Q60566; UniProt O43684 BUB3; UniProt Q8NHZ8 CDC26; UniProt Q9BS18 ANAPC13; UniProt Q9NYG5 ANAPC11; UniProt Q9UM13 ANAPC10
- Mad1:C-Mad2: symbol Mad1_CMad2; initial 5e-08; GO:0043234; UniProt Q13257 MAD2L1; UniProt Q9Y6D9 MAD1L1
- Mad1:C-Mad2:O-Mad2*: symbol Mad1_CMad2_OMad2; initial 0; UniProt Q13257 MAD2L1; UniProt Q9Y6D9 MAD1L1; GO:0043234
- O-Mad2: symbol OMad2; initial 1.3e-07; UniProt Q13257 MAD2L1. Open conformation of Mad2

Reactions
1. R1: Mad1:C-Mad2 + O-Mad2 <=> Mad1:C-Mad2:O-Mad2*
   rate = Cytoplasm * (u * k1f * Mad1_CMad2 * OMad2 - k1r * Mad1_CMad2_OMad2)
   GO:0032092, GO:0043241, GO:0006461
2. R2: Mad1:C-Mad2:O-Mad2* + Cdc20 => Mad1:C-Mad2 + Cdc20:C-Mad2
   rate = u * k2f * Mad1_CMad2_OMad2 * Cytoplasm * Cdc20
   GO:0032092, GO:0006461
3. R3: Cdc20:C-Mad2 => Cdc20 + O-Mad2
   rate = k3f * Cdc20_CMad2 * Cytoplasm
   GO:0043241
4. R4: Cdc20:C-Mad2 + Bub3:BubR1 <=> MCC
   rate = Cytoplasm * (u * k4f * Cdc20_CMad2 * Bub3_BubR1 - k4r * MCC)
   Reactome REACT_36.2, GO:0043241, GO:0006461
5. R5: Bub3:BubR1 + Cdc20 <=> Bub3:BubR1:Cdc20
   rate = Cytoplasm * (u * k5f * Bub3_BubR1 * Cdc20 - k5r * Bub3_BubR1_Cdc20)
   GO:0043241, GO:0006461
6. R6: O-Mad2 + Cdc20 => Cdc20:C-Mad2
   rate = kf6 * OMad2 * Cdc20 * Cytoplasm
   GO:0006461
7. R7: MCC + APC => MCC:APC
   rate = u * k7f * MCC * APC * Cytoplasm
   GO:0043623, GO:0051436
8. R7a: MCC:APC => MCC + APC
   rate = u_prime * k7r * MCC_APC * Cytoplasm
   GO:0043624
9. R8: APC + Cdc20 <=> APC:Cdc20
   rate = Cytoplasm * (k8f * APC * Cdc20 - k8r * APC_Cdc20)
   GO:0043623, GO:0007092

Parameters
const_val_0 = 0; const_val_1 = 1; k1f = 200000; k1r = 0.2; k2f = 1e+08; k3f = 0.01; k4f = 1e+07; k4r = 0.02; k5f = 10000; k5r = 0.2; k7f = 1e+08; k7r = 0.08
k8f = 5e+06; k8r = 0.08; kf6 = 1000; u = 1; u_prime = 0

Events
- Microtubule attachment: when time > 2000, set u = const_val_0, u_prime = const_val_1